Organism: Methanocaldococcus jannaschii (strain ATCC 43067 / DSM 2661 / JAL-1 / JCM 10045 / NBRC 100440) (Methanococcus jannaschii)

Member: Archaeosine synthase, gene arcS (MJ1022), UniProt Q58428, EC 2.6.1.97
  7-cyano-7-carbaguanosine(15) in tRNA + L-glutamine + H2O = archaeosine(15) in tRNA + L-glutamate [RHEA:54084] PMID:20129918
  Evidence for the pathway: curator inference (PMID:20129918)
Member: tRNA-guanine(15) transglycosylase, gene tgtA (MJ0436), UniProt Q57878, EC 2.4.2.48
  guanosine(15) in tRNA + 7-cyano-7-carbaguanine = 7-cyano-7-carbaguanosine(15) in tRNA + guanine [RHEA:43164] PMID:10862614
  Cofactors: Zn(2+)
  Evidence for the pathway: by sequence model

Pathway: archaeosine-tRNA biosynthesis (trna modification) in Methanocaldococcus jannaschii (strain ATCC 43067 / DSM 2661 / JAL-1 / JCM 10045 / NBRC 100440) (Methanococcus jannaschii).
